EC 1.14.11.67: [histone H3]-trimethyl-L-lysine4 demethylase (BRENDA) (part 5 of 6)
Reaction: a [histone H3]-N6,N6,N6-trimethyl-L-lysine4 + 3 2-oxoglutarate + 3 O2 = a [histone H3]-L-lysine4 + 3 succinate + 3 formaldehyde + 3 CO2

Function (continued):
- physiological function (the enzyme represses flowering locus T and twin sister of flowering locus T expression to inhibit the floral transition); Arabidopsis thaliana [Yang 2010]
- physiological function (the expression of STING, i.e. cyclic GMP-AMP synthase stimulator of interferon genes, is epigenetically suppressed by the histone H3K4 lysine demethylases KDM5B and KDM5C. The induction of STING expression by KDM5 blockade triggers a robust interferon response in a cytosolic DNA-dependent manner in breast cancer cells, resulting in resistance to infection by DNA and RNA viruses); Homo sapiens [Wu 2018]
- physiological function (the histone demethylase KDM5A is an integral, conserved component of Notch/RBP-J gene silencing. KDM5A regulates gene expression at Notch target genes. Methylation of histone H3 Lys 4 is dynamically erased and re-established at RBP-J sites upon inhibition and reactivation of Notch signaling. KDM5A interacts physically with the core transcription factor RBP-J, this interaction is crucial for Notch-induced growth and tumorigenesis responses. Interaction analysis by ChIP-sequencing. KDM5A but not KDM5C binds strongly to GST-RBP-J); Mus musculus [Liefke 2010]
- physiological function (the transcription factor TFAP2C-oncoprotein Myc-enzyme complex promotes cell cycle progression via direct cell cycle inhibitor p21cip repression, thereby contributing to tumorigenesis and therapy failure); Homo sapiens [Wong 2012]

Expression:
- KDM5A is a target gene of early transcription factorCCAAT/enhancer-binding proteinx02 (C/EBPbeta), required for adipogenesis. C/EBPbeta binds to the KDM5A gene promoter and transactivates its expression; Mus musculus [Guo 2019]
- up-regulated (CG15835 overexpression induces spreading of HP1, out of heterochromatin, into euchromatin, without affecting the actual pattern of histone modifications of heterochromatin. Overexpression of dJMJD2(1)/CG15835 results in a strong decrease on the levels of H3K9me3 and H3K36me3, but it does not show any significant effect on the extent of H3K9me3 and H3K9me2 at the chromocentre); Drosophila melanogaster [Lloret-Llinares 2008a]
- up-regulated (KDM5A demonstrates significantly enhanced expression during cytodifferentiation of dental pulp cells. KDM5A expression increases during early passages and in a time-dependent manner during odontogenic induction); Homo sapiens [Li 2020]
- up-regulated (LSD1 expression in the brain is induced both region and cell specifically after ischemic/perfusion); Rattus norvegicus [Zhang 2010]

Localisation:
- chromatin; Mus musculus, Caenorhabditis elegans, Homo sapiens, Oryza sativa Japonica Group, Saccharomyces cerevisiae, Drosophila melanogaster [Zhao 2016, Yu 2017, Nishibuchi 2014, Yokoo 2014, Soloveychik 2016, Xiao 2015, Lan 2008]
- chromatin (KDM5B colocalizes with HDAC1 and CHD4 at chromatin in K-562 cells); Homo sapiens [Klein 2014]
- mitochondrion; Homo sapiens [Lopez-Bigas 2008]
- nucleus; Drosophila melanogaster, Mus musculus, Homo sapiens, Rattus norvegicus, Oryza sativa, Caenorhabditis elegans, Arabidopsis thaliana, Oryza sativa Japonica Group, Saccharomyces cerevisiae [Lloret-Llinares 2008a, Pasini 2008, Lopez-Bigas 2008, Zhou 2009, Liefke 2010, Zhang 2010, Janzer 2012, Chen 2013, El Mansouri 2014, Tumber 2017, Zhao 2016, Klein 2014, Mariani 2016, Shen 2014, Nishibuchi 2014, Bavetsias 2016, Yokoo 2014, Soloveychik 2016, Xiao 2015, Lan 2008, Cui 2013, Wong 2012, Ciccone 2009]
- nucleus (Lid-containing protein complex, which is composed of proteins Lid, Rpd3, CG3815/Drosophila Pf1, CG13367, and Mrg15); Drosophila melanogaster [Lee 2009]

Source tissue:
- JaridB expression during early embryonic developing germline, development time course microarray (GDS191); Caenorhabditis elegans [Lan 2008]
- RBR-2 is ubiquitously expressed in embryos and larvae; Caenorhabditis elegans [Mariani 2016]
- expression of gene JMJ15 is relatively low and is limited to a number of tissues during vegetative growth but is higher in young floral organs. JMJ15 displays a highly tissue-specific expression pattern; Arabidopsis thaliana [Shen 2014]
- the expression level of KDM5B is significantly lower in breast cancer estrogen receptor lacking ER- cells compared to ER+ cells, e.g. lower expression levels of KDM5B in the triple-negative breast cancer patients compared with patients with the ER+/PR+ subtype; Homo sapiens [Klein 2014]
- 76NF2V cell; Homo sapiens [Klein 2014]
- A-549 cell; Homo sapiens [Enkhbaatar 2013, Xu 2021]
- amygdala; Rattus norvegicus [Zhang 2010]
- AU-565 cell (low KDM5B expression level); Homo sapiens [Klein 2014]
- BEAS-2B cell; Homo sapiens [Xiao 2015]
- brain; Homo sapiens [Iwase 2007]
- brain (the distributions of H3-K4 mono-, di-, and tri-methylated histones exhibit exactly the same pattern as the LSD1 protein, immunofluoresecence histochemic analysis, overview); Rattus norvegicus [Zhang 2010]
- breast cancer cell (high expression level of JARID1B); Homo sapiens [Zhou 2009]
- BT-474 cell; Homo sapiens [Horton 2018, Wu 2018]
- Caco-2 cell; Homo sapiens [Bavetsias 2016]
- callus; Oryza sativa Japonica Group [Cui 2013]
- Calu-3 cell; Homo sapiens [Xu 2021]
- cerebral cortex; Rattus norvegicus [Zhang 2010]
- chondrocyte; Homo sapiens [El Mansouri 2014]
- corpus luteum; Sus scrofa [Seneda 2008]
- corpus luteum (histone H3-K4 demethylase is restricted to the corpus luteum); Sus scrofa [Seneda 2008]
- corpus striatum; Rattus norvegicus [Zhang 2010]
- crop; Drosophila melanogaster [Lan 2008]
- CWR22-Rv1 cell; Homo sapiens [Maina 2017]
- dental pulp; Homo sapiens [Li 2020]
- DU-145 cell; Homo sapiens [Maina 2017]
- embryo; Drosophila melanogaster, Caenorhabditis elegans, Sus scrofa [Lee 2009, Mariani 2016, Glanzner 2020]
- embryonic stem cell; Mus musculus [Pasini 2008, Dey 2008, Kurup 2019]
- epiblast (expression in the early epiblast); Mus musculus [Dey 2008]
- epidermal cell; Oryza sativa [Chen 2013]
- erythrocyte; Mus musculus [Karia 2020]
- fibroblast; Mus musculus [Janzer 2012]
- fibroblast (MEF); Mus musculus [Polytarchou 2008]
- fibroblast (embryonic); Mus musculus [Klose 2007]
- fibroblast (mouse embryonic fibroblasts, MEFs); Mus musculus [Yu 2017]
- flower; Arabidopsis thaliana [Shen 2014]
- germ cell; Caenorhabditis elegans [Lan 2008]
- HEK-293T cell; Homo sapiens [Maina 2017, Kim 2010]
- HeLa cell; Homo sapiens [Tahiliani 2007, Tumber 2017, Nishibuchi 2014, Bavetsias 2016, Iwase 2007]
- Hep-G2 cell; Homo sapiens [Wong 2012]
- hippocampus; Rattus norvegicus [Zhang 2010]
- HT-29 cell; Homo sapiens [Enkhbaatar 2013]
- K-562 cell; Homo sapiens [Klein 2014]
- larva; Caenorhabditis elegans, Drosophila melanogaster [Mariani 2016, Lloret-Llinares 2008b]
- leaf; Oryza sativa, Oryza sativa Japonica Group [Chen 2013, Cui 2013]
- LNCaP cell; Homo sapiens [Maina 2017]
- LNCaP-Abl cell; Homo sapiens [Maina 2017]
- lung; Homo sapiens [Iwase 2007]
- luteal cell (H3-K4 mono-, di-, and tri-methylation in large luteal cells increases as differentiation evolves but remains low in small luteal cells); Sus scrofa [Seneda 2008]
- malpighian tubule; Drosophila melanogaster [Lan 2008]
- MCF-10A cell; Homo sapiens [Klein 2014]
- MCF-7 cell; Homo sapiens [Wong 2012, Shi 2011, Pippa 2019, Wu 2018]
- MCF-7 cell (PLU-1-mediated H3K4 demethylase activity plays an important role in the proliferative capacity of breast cancer cells through repression of tumor suppressor genes, including BRCA1); Homo sapiens [Yamane 2007]
- MCF-7 cell (high KDM5B expression level); Homo sapiens [Klein 2014]
- MDA-MB-231 cell; Homo sapiens [Shi 2011]
- MDA-MB-231 cell (low KDM5B expression level); Homo sapiens [Klein 2014]
- MDA-MB-361 cell (high KDM5B expression level); Homo sapiens [Klein 2014]
- MDA-MB-436 cell (low KDM5B expression level); Homo sapiens [Klein 2014]
- MDA-MB-468 cell (low KDM5B expression level); Homo sapiens [Klein 2014]
- MEL-585 cell (expression of endogenous JARID1A is detected in both undifferentiated MEL cells, and MEL cells undergoing terminal erythroid maturation); Mus musculus [Karia 2020]
- MKN-45 cell; Homo sapiens [Zhao 2020]
- MM1-S cell; Homo sapiens [Tumber 2017]
- myeloma cell; Homo sapiens [Tumber 2017]
- natural killer cell; Mus musculus [Zhao 2016]
- NCI-H1299 cell; Homo sapiens [Wong 2012]
- nervous system; Caenorhabditis elegans [Mariani 2016]
- oocyte; Mus musculus [Ciccone 2009]
- ovary; Drosophila melanogaster [Lan 2008]
- ovary (cellular and follicular stage-specific patterns of histone H3 methylation at lysine 4 in porcine preovulatory follicles and during luteinization in pig ovaries, overview. LSD1/KDM1 expression is restricted to the corpus luteum. While granulosa cells of primary, secondary, and early antral follicles are negative for H3-K4 methylation those from large antral follicles show a striking upregulation in the cells located in the proximity to the oocyte); Sus scrofa [Seneda 2008]
- PC-3 cell; Homo sapiens [Maina 2017]
- Phoenix-AMPHO cell; Homo sapiens [Maina 2017]
- prostate cancer cell (histone H3 lysine 4 demethylase JARID1B is up-regulated in prostate cancer. JARID1B associates with androgen receptor and regulates its transcriptional activity); Homo sapiens [Xiang 2007]
- PTX-Calu-3 cell; Homo sapiens [Xu 2021]
- RWPE-1 cell; Homo sapiens [Maina 2017]
- salivary gland; Drosophila melanogaster [Lloret-Llinares 2008b]
- seedling; Oryza sativa Japonica Group [Cui 2013]
- SK-BR-3 cell; Homo sapiens [Wu 2018]
- SK-BR-3 cell (HER2+SKBR3 cell, low KDM5B expression level); Homo sapiens [Klein 2014]
- SK-LI-1 cell; Homo sapiens [Xu 2021]
- SKBR-3 cell (low KDM5B expression level); Homo sapiens [Klein 2014]
- splenocyte; Mus musculus [Zhao 2016]
- stem; Oryza sativa [Chen 2013]
- T-47D cell (high KDM5B expression level); Homo sapiens [Klein 2014]
- T-cell lymphoma cell line (Beko cell, spontaneous T-cell lymphoma cell line derived from T-cell receptor beta knockout mice, only KDM5A and KDM5C are expressed); Mus musculus [Liefke 2010]
- testis; Homo sapiens [Iwase 2007]
- U2-OS cell; Homo sapiens [Nishibuchi 2014]
- UACC-812 cell (high KDM5B expression level); Homo sapiens [Klein 2014]
- ZR-75-1 cell; Homo sapiens [Shi 2011]

Variants:
- GH09982 (CG3654) corresponds to a truncated form missing part of the N-terminal region but carrying the complete C-terminal part containing the JmjN, JmjC and ARID domains (amino acid positions 1521 to 2351). Overexpression of CG3654 shows no significant effect on the levels of H3K4me3, H3K9me3, H3K27me3, H3K36me3 and H4K20me3; Drosophila melanogaster [Lloret-Llinares 2008b]
- Ndy1 knockdown by siRNA in fibroblasts. Significant reduction in K36-dimethylated histone H3 associated with the promoters of Nqo1 and Prdx4 genes in cells engineered to overexpress Ndy1 but not its CXXC deletion mutant. Trimethylation of histone H3 at K4 is also reduced in the promoter regions of both genes, though in a spatially restricted manner that spared the region near the transcription start site. But the effect of Ndy1 on histone H3K4 trimethylation is weak; Mus musculus [Polytarchou 2008]
- RBP2 enzyme knockout by transfection of siRNA, that targets Rbp2, into Piasy+/+ MEFs; Mus musculus [Yu 2017]
- T-DNA insertion and RNAi mutation sof gene JMJ703, phenotypes, overview; Oryza sativa [Chen 2013]
- construction of JMJ15 T-DNA insertion mutants, phenotypes, overview; Arabidopsis thaliana [Shen 2014]
- generation of Se14-deficient mutant line HS112, an early flowering time mutant, Diurnal expression of flowering time genes in the wild-type and HS112, overview; Oryza sativa Japonica Group [Yokoo 2014]
- generation of a rbr-2(tm3141) mutant, expression of wild-type rbr-2 gene completely rescues the PVQ defects; Caenorhabditis elegans [Mariani 2016]
- generation of an enzyme mutant jhd2DELTA, jhd2DELTA profoundly enhances rDNA silencing. Overexpression of wild-type Jhd2 significantly reduces H3K4me3 levels, whereas overexpression of jhd2-H427A has little effect on H3K4me3; Saccharomyces cerevisiae [Ryu 2014]
- generation of enzyme mutant Jhd2DELTA MSY724 cells; Saccharomyces cerevisiae [Soloveychik 2016]
- internal deletion of the ARID and PHD1 domains has a negligible effect on in vitro enzymatic kinetics of the KDM5 family of enzymes; Homo sapiens [Horton 2016]
- internal deletion of the ARID and PHD1 domains has a negligible effect on in vitro enzymatic kinetics of the KDM5 family of enzymes. Generation of a KDM5B(1-755)DELTAAP mutant by deleting ARID and PHD1 (AP) domains by connecting residues 100 and 363. The DELTAAP constructs represent the domain arrangement of the conventional Jumonji domain followed by a C-terminal helical zinc binding domain. Deletion of DELTAAP has no effect on kinetics of KDM5C; Homo sapiens [Horton 2016]
- internal deletion of the ARID and PHD1 domains has a negligible effect on in vitro enzymatic kinetics of the KDM5 family of enzymes. Generation of a KDM5C(1-789)DELTAAP mutant by deleting ARID and PHD1 (AP) domains by connecting residues 100 and 363. The DELTAAP constructs represent the domain arrangement of the conventional Jumonji domain followed by a C-terminal helical zinc binding domain; Homo sapiens [Horton 2016]
- overexpression of JMJ703-YFP-HA reduces the levels of H3K4me3/2/1 in vivo. T-DNA insertion disruption of JMJ703 transcription, four of the validated target genes show the decreased CpG methylation at their 5' regions with the increased H3K4me3 in the mutant compared with wild-type. Loss-of-function mutant jmj703 derepresses thousands of genes, especially those involved in chromatin assembly. Mutant jmj703 displays pleiotropic defects that could be due to ectopic expression or upregulation of direct targets of JMJ703; Oryza sativa Japonica Group [Cui 2013]
- siRNA-mediated knockdown of KDM5A, and CHD4 or SIN3B in HeLa cells, and analysis of the changes in gene expression by microarray analysis. At least 435 genes (corresponding to 468 probes) are dysregulated in the KDM5A-knockdown cells. 66 and 63% of the KDM5A-regulated genes are also dysregulated in CHD4-and SIN3B-knockdown cells, respectively, and 47% of the KDM5A-regulated genes are affected by either CHD4 or SIN3B knockdown. Among the 435 KDM5A-regulated genes, 40% are upregulated, although more than half are downregulated. A similar proportion of genes is downregulated in response to SIN3B knockdown; Homo sapiens [Nishibuchi 2014]
- the enzyme is knocked out by expression of specific siRNA for LSD1 in chondrocytes; Homo sapiens [El Mansouri 2014]
- transgenic flies expressing inverted repeats of the CG11033 coding region under the influence of the UAS promoter are crossed with act5CGal4 flies. The presence of Gal4 leads to transcription of inverted repeats under the influence of UAS promoter bearing Gal4 binding sites. Flies bearing only the inverted repeats are used as a control. The expression of dsRNA arising out of transcription of inverted repeats brings about downregulation of CG11033. The mutants exhibit multiple nucleoli, which are smaller in size. Quantitative real time PCR analysis shows reduction of dKDM2 transcript level relative to tubulin mRNA level in RNAi knockdown larvae. Analysis of histone modifications in the dKDM2 RNAi knockdown mutants, overview; Drosophila melanogaster [Kavi 2009]
- transient overexpression of KDM5b in embryonic stem cells decreases the expression of at least three different modulators of cell fate decisions, Egr1, p27KIP1, and BMI1, by demethylation of their promoters. Constitutively increased KDM5b expression results in an increased mitotic rate and a decreased global 3meH3K4 but no change in cell identity; Mus musculus [Dey 2008]
- A388P (the mutant shows 14.4% of wild type activity with [histone H3]-N6,N6-dimethyl-L-lysine4 and 45.1% of wild type activity with [histone H3]-N6,N6,N6-trimethyl-L-lysine4); Homo sapiens [Iwase 2007]
- D328A (site-directed mutagenesis, a loss-of-function mutations in the PHD1 finger domain); Homo sapiens [Klein 2014]
- D939R (the mutation increases the Kd of JMJD2A for H4K20me3 by about 200fold but does not markedly change the affinity for H3K4me3); Homo sapiens [Lee 2008]
- D945R (the mutation increases the Kd of JMJD2A for H3K4me3 by about 200fold, but does not affect the interaction with H4K20me3); Homo sapiens [Lee 2008]
- E396A (site directed mutagenesis of a Fe2+ binding active site residue, inactive mutant, the mutation impairs the H3K4 demethylase activity of JMJ703 in tobacco cells); Oryza sativa [Chen 2013]
- F279S (catalytically lethal mutant); Homo sapiens [Maina 2017]
- F642L (the mutant shows 40.1% of wild type activity with [histone H3]-N6,N6-dimethyl-L-lysine4 and 71.6% of wild type activity with [histone H3]-N6,N6,N6-trimethyl-L-lysine4); Homo sapiens [Iwase 2007]
- G376A (site directed mutagenesis, inactive mutant, the mutation impairs the H3K4 demethylase activity of JMJ703 in tobacco cells, the mutation impairs the H3K4 demethylase activity of JMJ703 in tobacco cells); Oryza sativa [Chen 2013]
- H18G (the mutation increases the Kd for H3K4me3 by fivefold compared to the wild-type enzyme); Homo sapiens [Lee 2008]
- H394A (site directed mutagenesis of a Fe2+ binding active site residue, inactive mutant); Oryza sativa [Chen 2013]
- H427A (catalytically inactive mutant); Saccharomyces cerevisiae [Ryu 2014]
- H482A (site directed mutagenesis of a Fe2+ binding active site residue, inactive mutant); Oryza sativa [Chen 2013]
- H483A (inactive KDM5A mutant); Mus musculus [Liefke 2010]
- H483G/E485Q (site-directed mutagenesis); Mus musculus [Yu 2017]
- H499A (the mutant shows significantly reduced activity compared to the wild type enzyme); Homo sapiens [Wong 2012]
- H499A/E501A (site-directed mutagenesis, inactive mutant); Homo sapiens [Bavetsias 2016]
- H499Y (catalytically inactive); Homo sapiens [Enkhbaatar 2013]
- H514A (the mutant shows no activity with [histone H3]-N6,N6-dimethyl-L-lysine4 and 2.0% of wild type activity with [histone H3]-N6,N6,N6-trimethyl-L-lysine4); Homo sapiens [Iwase 2007]
- K152A (site-directed mutagenesis); Mus musculus [Yu 2017]
- K152E (site-directed mutagenesis); Mus musculus [Yu 2017]
- K412A (site directed mutagenesis, the mutation abolishes the demethylation activity of H3K4 in all three methylation states); Oryza sativa [Chen 2013]
- K667A (inactive); Mus musculus [Ciccone 2009]
- L326W (site-directed mutagenesis, a loss-of-function mutations in the PHD1 finger domain); Homo sapiens [Klein 2014]
- L731F (the mutant shows 37.2% of wild type activity with [histone H3]-N6,N6-dimethyl-L-lysine4 and 48.1% of wild type activity with [histone H3]-N6,N6,N6-trimethyl-L-lysine4); Homo sapiens [Iwase 2007]
- N496A (site directed mutagenesis, the mutant retains a residual activity to demethylate H3K4me2/3, the mutation impairs the H3K4 demethylase activity of JMJ703 in tobacco cells); Oryza sativa [Chen 2013]
- N940R (the mutation does not perturb JMJD2A binding to H4K20me3 but decreases its affinity for H3K4me3 by about 46fold); Homo sapiens [Lee 2008]
- T968A (the mutation does not appreciably alter the interaction of JMJD2A with either H3K4me3 or H4K20me3); Homo sapiens [Lee 2008]
- T968R (the mutation does not appreciably alter the interaction of JMJD2A with either H3K4me3 or H4K20me3); Homo sapiens [Lee 2008]
- W1502A (site-directed mutagenesis, a loss-of-function mutations in the PHD3 finger domain); Homo sapiens [Klein 2014]
- Y321A (site directed mutagenesis decreases H3K4me1 demethylase activity but does not affect H3K4me2 and H3K4me3 demethylase activity); Oryza sativa [Chen 2013]
- Y383A (site directed mutagenesis, the mutant retains a residual activity to demethylate H3K4me2, the mutation impairs the H3K4 demethylase activity of JMJ703 in tobacco cells); Oryza sativa [Chen 2013]
- Y751C (the mutant shows 51.4% of wild type activity with [histone H3]-N6,N6-dimethyl-L-lysine4 and 56.6% of wild type activity with [histone H3]-N6,N6,N6-trimethyl-L-lysine4); Homo sapiens [Iwase 2007]
- Y942A (the mutation has no marked effect on the Kd of JMJD2A for H3K4me3 or H4K20me3); Homo sapiens [Lee 2008]
- Y942R (the mutation has no marked effect on the Kd of JMJD2A for H3K4me3 or H4K20me3); Homo sapiens [Lee 2008]

References:
[Klose 2007] Klose, R.J.; Yan, Q.; Tothova, Z.; Yamane, K.; Erdjument-Bromage, H.; Tempst, P.; Gilliland, D.G.; Zhang, Y.; Kaelin, W.G. The retinoblastoma binding protein RBP2 is an H3K4 demethylase (2007), Cell, 128, 889-900.
[Yamane 2007] Yamane, K.; Tateishi, K.; Klose, R.J.; Fang, J.; Fabrizio, L.A.; Erdjument-Bromage, H.; Taylor-Papadimitriou, J.; Tempst, P.; Zhang, Y. PLU-1 is an H3K4 demethylase involved in transcriptional repression and breast cancer cell proliferation (2007), Mol. Cell, 25, 801-812.
[Tahiliani 2007] Tahiliani, M.; Mei, P.; Fang, R.; Leonor, T.; Rutenberg, M.; Shimizu, F.; Li, J.; Rao, A.; Shi, Y. The histone H3K4 demethylase SMCX links REST target genes to X-linked mental retardation (2007), Nature, 447, 601-605.
[Lloret-Llinares 2008a] Lloret-Llinares, M.; Carre, C.; Vaquero, A.; de Olano, N.; Azorin, F. Characterization of Drosophila melanogaster JmjC+N histone demethylases (2008), Nucleic Acids Res., 36, 2852-2863.
[Xiang 2007] Xiang, Y.; Zhu, Z.; Han, G.; Ye, X.; Xu, B.; Peng, Z.; Ma, Y.; Yu, Y.; Lin, H.; Chen, A.P.; Chen, C.D. JARID1B is a histone H3 lysine 4 demethylase up-regulated in prostate cancer (2007), Proc. Natl. Acad. Sci. USA, 104, 19226-19231.
[Seneda 2008] Seneda, M.M.; Godmann, M.; Murphy, B.D.; Kimmins, S.; Bordignon, V. Developmental regulation of histone H3 methylation at lysine 4 in the porcine ovary (2008), Reproduction, 135, 829-838.
[Kavi 2009] Kavi, H.H.; Birchler, J.A. Drosophila KDM2 is a H3K4me3 demethylase regulating nucleolar organization (2009), BMC Res. Notes, 2, 217.
[Pasini 2008] Pasini, D.; Hansen, K.; Christensen, J.; Agger, K.; Cloos, P.; Helin, K. Coordinated regulation of transcriptional repression by the RBP2 H3K4 demethylase and Polycomb-Repressive Complex 2 (2008), Genes Dev., 22, 1345-1355.
[Dey 2008] Dey, B.; Stalker, L.; Schnerch, A.; Bhatia, M.; Taylor-Papidimitriou, J.; Wynder, C. The histone demethylase KDM5b/JARID1b plays a role in cell fate decisions by blocking terminal differentiation (2008), Mol. Cell. Biol., 28, 5312-5327.
[Lee 2009] Lee, N.; Erdjument-Bromage, H.; Tempst, P.; Jones, R.S.; Zhang, Y. The H3K4 demethylase lid associates with and inhibits histone deacetylase Rpd3 (2009), Mol. Cell. Biol., 29, 1401-1410.
[Lopez-Bigas 2008] Lopez-Bigas, N.; Kisiel, T.; DeWaal, D.; Holmes, K.; Volkert, T.; Gupta, S.; Love, J.; Murray, H.; Young, R.; Benevolenskaya, E. Genome-wide analysis of the H3K4 histone demethylase RBP2 reveals a transcriptional program controlling differentiation (2008), Mol. Cell, 31, 520-530.
[Lee 2008] Lee, J.; Thompson, J.; Botuyan, M.; Mer, G. Distinct binding modes specify the recognition of methylated histones H3K4 and H4K20 by JMJD2A-tudor (2008), Nat. Struct. Mol. Biol., 15, 109-111.
[Zhou 2009] Zhou, W.; Chen, H.; Zhang, L. The PcG protein hPc2 interacts with the N-terminus of histone demethylase JARID1B and acts as a transcriptional co-repressor (2009), BMB Rep., 42, 154-159.
[Liefke 2010] Liefke, R.; Oswald, F.; Alvarado, C.; Ferres-Marco, D.; Mittler, G.; Rodriguez, P.; Dominguez, M.; Borggrefe, T. Histone demethylase KDM5A is an integral part of the core Notch-RBP-J repressor complex (2010), Genes Dev., 24, 590-601.
[Zhang 2010] Zhang, Y.Z.; Zhang, Q.H.; Ye, H.; Zhang, Y.; Luo, Y.M.; Ji, X.M.; Su, Y.Y. Distribution of lysine-specific demethylase 1 in the brain of rat and its response in transient global cerebral ischemia (2010), Neurosci. Res., 68, 66-72.
[Janzer 2012] Janzer, A.; Stamm, K.; Becker, A.; Zimmer, A.; Buettner, R.; Kirfel, J. The H3K4me3 histone demethylase Fbxl10 is a regulator of chemokine expression, cellular morphology, and the metabolome of fibroblasts (2012), J. Biol. Chem., 287, 30984-30992.
[Chen 2013] Chen, Q.; Chen, X.; Wang, Q.; Zhang, F.; Lou, Z.; Zhang, Q.; Zhou, D.X. Structural basis of a histone H3 lysine 4 demethylase required for stem elongation in rice (2013), PLoS Genet., 9, e1003239.
[El Mansouri 2014] El Mansouri, F.; Nebbaki, S.; Kapoor, M.; Afif, H.; Martel-Pelletier, J.; Pelletier, J.; Benderdour, M.; Fahmi, H. Lysine-specific demethylase 1-mediated demethylation of histone H3 lysine 9 contributes to interleukin 1beta-induced microsomal prostaglandin E synthase 1 expression in human osteoarthritic chondrocytes (2014), Arthritis Res. Ther., 16, R113 .
[Maina 2017] Maina, P.K.; Shao, P.; Jia, X.; Liu, Q.; Umesalma, S.; Marin, M.; Long, D.; Concepcion-Roman, S.; Qi, H.H. Histone demethylase PHF8 regulates hypoxia signaling through HIF1alpha and H3K4me3 (2017), Biochim. Biophys. Acta, 1860, 1002-1012 .
[Ryu 2014] Ryu, H.; Ahn, S. Yeast histone H3 lysine 4 demethylase Jhd2 regulates mitotic ribosomal DNA condensation (2014), BMC Biol., 12, 75 .
[Tumber 2017] Tumber, A.; Nuzzi, A.; Hookway, E.S.; Hatch, S.B.; Velupillai, S.; Johansson, C.; Kawamura, A.; Savitsky, P.; Yapp, C.; Szykowska, A.; Wu, N.; Bountra, C.; Strain-Damerell, C.; Burgess-Brown, N.A.; Ruda, G.F.; Fedorov, O.; Munro, S.; England, K.S.; Nowak, R.P.; Schofield, C.J.; La Thangue, N.B.; Pawlyn, C. Potent and selective KDM5 inhibitor stops cellular demethylation of H3K4me3 at transcription start sites and proliferation of MM1S myeloma cells (2017), Cell Chem. Biol., 24, 371-380 .
[Zhao 2016] Zhao, D.; Zhang, Q.; Liu, Y.; Li, X.; Zhao, K.; Ding, Y.; Li, Z.; Shen, Q.; Wang, C.; Li, N.; Cao, X. H3K4me3 demethylase Kdm5a is required for NK cell activation by associating with p50 to suppress SOCS1 (2016), Cell Rep., 15, 288-299 .
[Klein 2014] Klein, B.J.; Piao, L.; Xi, Y.; Rincon-Arano, H.; Rothbart, S.B.; Peng, D.; Wen, H.; Larson, C.; Zhang, X.; Zheng, X.; Cortazar, M.A.; Pena, P.V.; Mangan, A.; Bentley, D.L.; Strahl, B.D.; Groudine, M.; Li, W.; Shi, X.; Kutateladze, T.G. The histone-H3K4-specific demethylase KDM5B binds to its substrate and product through distinct PHD fingers (2014), Cell Rep., 6, 325-335 .
[Mariani 2016] Mariani, L.; Lussi, Y.C.; Vandamme, J.; Riveiro, A.; Salcini, A.E. The H3K4me3/2 histone demethylase RBR-2 controls axon guidance by repressing the actin-remodeling gene wsp-1 (2016), Development, 143, 851-863 .
[Yu 2017] Yu, X.; Chen, H.; Zuo, C.; Jin, X.; Yin, Y.; Wang, H.; Jin, M.; Ozato, K.; Xu, S. Chromatin remodeling demethylating H3K4me3 of type I IFNs gene by Rbp2 through interacting with Piasy for transcriptional attenuation (2017), FASEB J., 32, 552-567 .
[Shen 2014] Shen, Y.; Conde E Silva, N.; Audonnet, L.; Servet, C.; Wei, W.; Zhou, D.X. Over-expression of histone H3K4 demethylase gene JMJ15 enhances salt tolerance in Arabidopsis (2014), Front. Plant Sci., 5, 290 .
[Nishibuchi 2014] Nishibuchi, G.; Shibata, Y.; Hayakawa, T.; Hayakawa, N.; Ohtani, Y.; Sinmyozu, K.; Tagami, H.; Nakayama, J. Physical and functional interactions between the histone H3K4 demethylase KDM5A and the nucleosome remodeling and deacetylase (NuRD) complex (2014), J. Biol. Chem., 289, 28956-28970 .
[Horton 2016] Horton, J.R.; Engstrom, A.; Zoeller, E.L.; Liu, X.; Shanks, J.R.; Zhang, X.; Johns, M.A.; Vertino, P.M.; Fu, H.; Cheng, X. Characterization of a linked Jumonji domain of the KDM5/JARID1 family of histone H3 lysine 4 demethylases (2016), J. Biol. Chem., 291, 2631-2646 .
[Bavetsias 2016] Bavetsias, V.; Lanigan, R.M.; Ruda, G.F.; Atrash, B.; McLaughlin, M.G.; Tumber, A.; Mok, N.Y.; Le Bihan, Y.V.; Dempster, S.; Boxall, K.J.; Jeganathan, F.; Hatch, S.B.; Savitsky, P.; Velupillai, S.; Krojer, T.; England, K.S.; Sejberg, J.; Thai, C.; Donovan, A.; Pal, A.; Scozzafava, G.; Bennett, J.M.; Kawamu, A. 8-Substituted pyrido[3,4-d]pyrimidin-4(3H)-one derivatives as potent, cell permeable, KDM4 (JMJD2) and KDM5 (JARID1) histone lysine demethylase inhibitors (2016), J. Med. Chem., 59, 1388-1409 .
[Yokoo 2014] Yokoo, T.; Saito, H.; Yoshitake, Y.; Xu, Q.; Asami, T.; Tsukiyama, T.; Teraishi, M.; Okumoto, Y.; Tanisaka, T. Se14, encoding a JmjC domain-containing protein, plays key roles in long-day suppression of rice flowering through the demethylation of H3K4me3 of RFT1 (2014), PLoS ONE, 9, e96064 .
[Soloveychik 2016] Soloveychik, M.; Xu, M.; Zaslaver, O.; Lee, K.; Narula, A.; Jiang, R.; Rosebrock, A.P.; Caudy, A.A.; Meneghini, M.D. Mitochondrial control through nutritionally regulated global histone H3 lysine-4 demethylation (2016), Sci. Rep., 6, 37942 .
[Xiao 2015] Xiao, C.; Liu, Y.; Xie, C.; Tu, W.; Xia, Y.; Costa, M.; Zhou, X. Cadmium induces histone H3 lysine methylation by inhibiting histone demethylase activity (2015), Toxicol. Sci., 145, 80-89 .
[Lan 2008] Lan, F.; Nottke, A.C.; Shi, Y. Mechanisms involved in the regulation of histone lysine demethylases (2008), Curr. Opin. Cell Biol., 20, 316-325 .
[Polytarchou 2008] Polytarchou, C.; Pfau, R.; Hatziapostolou, M.; Tsichlis, P. The JmjC domain histone demethylase Ndy1 regulates redox homeostasis and protects cells from oxidative stress (2008), Mol. Cell. Biol., 28, 7451-7464 .
[Lloret-Llinares 2008b] Lloret-Llinares, M.; Carre, C.; Vaquero, A.; de Olano, N.; Azorin, F. Characterization of Drosophila melanogaster JmjC+N histone demethylases (2008), Nucleic Acids Res., 36, 2852-2863 .
[Cui 2013] Cui, X.; Jin, P.; Cui, X.; Gu, L.; Lu, Z.; Xue, Y.; Wei, L.; Qi, J.; Song, X.; Luo, M.; An, G.; Cao, X. Control of transposon activity by a histone H3K4 demethylase in rice (2013), Proc. Natl. Acad. Sci. USA, 110, 1953-1958 .
[Kim 2010] Kim, J.; Shin, S.; Subramaniam, M.; Bruinsma, E.; Kim, T.D.; Hawse, J.R.; Spelsberg, T.C.; Janknecht, R. Histone demethylase JARID1B/KDM5B is a corepressor of TIEG1/KLF10 (2010), Biochem. Biophys. Res. Commun., 401, 412-416 .
[Iwase 2007] Iwase, S.; Lan, F.; Bayliss, P.; de la Torre-Ubieta, L.; Huarte, M.; Qi, H.H.; Whetstine, J.R.; Bonni, A.; Roberts, T.M.; Shi, Y. The X-linked mental retardation gene SMCX/JARID1C defines a family of histone H3 lysine 4 demethylases (2007), Cell, 128, 1077-1088 .
[Enkhbaatar 2013] Enkhbaatar, Z.; Terashima, M.; Oktyabri, D.; Tange, S.; Ishimura, A.; Yano, S.; Suzuki, T. KDM5B histone demethylase controls epithelial-mesenchymal transition of cancer cells by regulating the expression of the microRNA-200 family (2013), Cell Cycle, 12, 2100-2112 .
[Kurup 2019] Kurup, J.; Campeanu, I.; Kidder, B. Contribution of H3K4 demethylase KDM5B to nucleosome organization in embryonic stem cells revealed by micrococcal nuclease sequencing (2019), Epigenetics Chromatin, 12, 20 .
[Horton 2018] Horton, J.R.; Woodcock, C.B.; Chen, Q.; Liu, X.; Zhang, X.; Shanks, J.; Rai, G.; Mott, B.T.; Jansen, D.J.; Kales, S.C.; Henderson, M.J.; Cyr, M.; Pohida, K.; Hu, X.; Shah, P.; Xu, X.; Jadhav, A.; Maloney, D.J.; Hall, M.D.; Simeonov, A.; Fu, H.; Vertino, P.M.; Cheng, X. Structure-based engineering of irreversible inhibitors against histone lysine demethylase KDM5A (2018), J. Med. Chem., 61, 10588-10601 .
[Wong 2012] Wong, P.P.; Miranda, F.; Chan, K.V.; Berlato, C.; Hurst, H.C.; Scibetta, A.G. Histone demethylase KDM5B collaborates with TFAP2C and Myc to repress the cell cycle inhibitor p21cip (CDKN1A) (2012), Mol. Cell. Biol., 32, 1633-1644 .
[Ciccone 2009] Ciccone, D.N.; Su, H.; Hevi, S.; Gay, F.; Lei, H.; Bajko, J.; Xu, G.; Li, E.; Chen, T. KDM1B is a histone H3K4 demethylase required to establish maternal genomic imprints (2009), Nature, 461, 415-418 .
[Yang 2010] Yang, W.; Jiang, D.; Jiang, J.; He, Y. A plant-specific histone H3 lysine 4 demethylase represses the floral transition in Arabidopsis (2010), Plant J., 62, 663-673 .
[Shi 2011] Shi, L.; Sun, L.; Li, Q.; Liang, J.; Yu, W.; Yi, X.; Yang, X.; Li, Y.; Han, X.; Zhang, Y.; Xuan, C.; Yao, Z.; Shang, Y. Histone demethylase JMJD2B coordinates H3K4/H3K9 methylation and promotes hormonally responsive breast carcinogenesis (2011), Proc. Natl. Acad. Sci. USA, 108, 7541-7546 .
[Xu 2021] Xu, L.; Wu, H.; Hu, X. Histone demethylase KDM5A enhances cell proliferation, induces EMT in lung adenocarcinoma cells, and have a strong causal association with paclitaxel resistance (2021), Acta Biochim. Pol., 68, 593-602 .
[Li 2020] Li, Q.M.; Li, J.L.; Feng, Z.H.; Lin, H.C.; Xu, Q. Effect of histone demethylase KDM5A on the odontogenic differentiation of human dental pulp cells (2020), Bioengineered, 11, 449-462 .
[Zhao 2020] Zhao, B.; Liang, Q.; Ren, H.; Zhang, X.; Wu, Y.; Zhang, K.; Ma, L.; Zheng, Y.; Liu, H. Discovery of pyrazole derivatives as cellular active inhibitors of histone lysine specific demethylase 5B (KDM5B/JARID1B) (2020), Eur. J. Med. Chem., 192, 112161 .
[Glanzner 2020] Glanzner, W.G.; Gutierrez, K.; Rissi, V.B.; de Macedo, M.P.; Lopez, R.; Currin, L.; Dicks, N.; Baldassarre, H.; Agellon, L.B.; Bordignon, V. Histone lysine demethylases KDM5B and KDM5C modulate genome activation and stability in porcine embryos (2020), Front. Cell Dev. Biol., 8, 151 .
[Guo 2019] Guo, L.; Guo, Y.Y.; Li, B.Y.; Peng, W.Q.; Tang, Q.Q. Histone demethylase KDM5A is transactivated by the transcription factor C/EBPbeta and promotes preadipocyte differentiation by inhibiting Wnt/beta-catenin signaling (2019), J. Biol. Chem., 294, 9642-9654 .
[Pippa 2019] Pippa, S.; Mannironi, C.; Licursi, V.; Bombardi, L.; Colotti, G.; Cundari, E.; Mollica, A.; Coluccia, A.; Naccarato, V.; La Regina, G.; Silvestri, R.; Negri, R. Small molecule inhibitors of KDM5 histone demethylases increase the radiosensitivity of breast cancer cells overexpressing JARID1B (2019), Molecules, 24, 1739 .
[Wu 2018] Wu, L.; Cao, J.; Cai, W.; Lang, S.; Horton, J.; Jansen, D.; Liu, Z.; Chen, J.; Zhang, M.; Mott, B.; Pohida, K.; Rai, G.; Kales, S.; Henderson, M.; Hu, X.; Jadhav, A.; Maloney, D.; Simeonov, A.; Zhu, S.; Iwasaki, A.; Hall, M.; Cheng, X.; Shadel, G.; Yan, Q KDM5 histone demethylases repress immune response via suppression of STING (2018), PLoS Biol., 16, e2006134 .
[Karia 2020] Karia, D.; Gilbert, R.C.G.; Biasutto, A.J.; Porcher, C.; Mancini, E.J. The histone H3K4 demethylase JARID1A directly interacts with haematopoietic transcription factor GATA1 in erythroid cells through its second PHD domain (2020), R. Soc. Open Sci., 7, 191048 .